Organism: Saccharomyces cerevisiae S288C
Location: Mitochondrion inner membrane.
General function: Energy production and conversion
Specific function: Mitochondrial membrane ATP synthase (F(1)F(0) ATP synthase or Complex V) produces ATP from ADP in the presence of a proton gradient across the membrane which is generated by electron transport complexes of the respiratory chain. F-type ATPases consist of two structural domains, F(1) - containing the extramembraneous catalytic core, and F(0) - containing the membrane proton channel, linked together by a central stalk and a peripheral stalk. During catalysis, ATP synthesis in the catalytic domain of F(1) is coupled via a rotary mechanism of the central stalk subunits to proton translocation. Subunits alpha and beta form the catalytic core in F(1). Rotation of the central stalk against the surrounding alpha(3)beta(3) subunits leads to hydrolysis of ATP in three separate catalytic sites on the beta subunits. Subunit alpha does not bear the catalytic high-affinity ATP-binding sites

Gene Ontology
Component: proton-transporting two-sector ATPase complex; proton-transporting ATP synthase complex, catalytic core F(1); macromolecular complex; protein complex; proton-transporting two-sector ATPase complex, catalytic domain
Function: hydrolase activity, acting on acid anhydrides, catalyzing transmembrane movement of substances; transmembrane transporter activity; substrate-specific transmembrane transporter activity; ion transmembrane transporter activity; cation transmembrane transporter activity; hydrolase activity; inorganic cation transmembrane transporter activity; hydrolase activity, acting on acid anhydrides; monovalent inorganic cation transmembrane transporter activity; nucleoside binding; hydrogen ion transmembrane transporter activity; purine nucleoside binding; adenyl nucleotide binding; adenyl ribonucleotide binding; ATP binding; proton-transporting ATPase activity, rotational mechanism; binding; hydrogen ion transporting ATP synthase activity, rotational mechanism; catalytic activity; transporter activity
Process: purine ribonucleoside triphosphate biosynthetic process; hydrogen transport; ATP biosynthetic process; proton transport; ATP synthesis coupled proton transport; purine nucleoside triphosphate metabolic process; purine ribonucleoside triphosphate metabolic process; ATP metabolic process; nitrogen compound metabolic process; cellular nitrogen compound metabolic process; nucleobase, nucleoside, nucleotide and nucleic acid metabolic process; metabolic process; nucleobase, nucleoside and nucleotide metabolic process; nucleoside phosphate metabolic process; establishment of localization; nucleotide metabolic process; transport; purine nucleotide metabolic process; purine nucleotide biosynthetic process; purine nucleoside triphosphate biosynthetic process

References
PMID 2876995, PMID 10744740, PMID 7502586, PMID 7813418, PMID 17322287, PMID 11502169, PMID 14562106, PMID 17761666, PMID 10576729

Protein: ATP synthase subunit alpha, mitochondrial (ATP1, YBL099W, UniProt P07251)